Candidate Homo sapiens genes, from OCR of the figure and alias matching: SAV1, MST1, LATS1, LATS2

Caption: Overview of the core components of canonical Hippo signaling. Activation of MST1/2 kinases, which is facilitated by association with the scaffold SAV1, causes phosphorylation and activation of LATS1/2 kinases. Active LATS1/2 can scaffold with MOB1A and phosphorylate the transcription co-factors YAP/TAZ. This inhibitory phosphorylation promotes binding of YAP/TAZ to 14-3-3 proteins and cytosolic retention, thereby preventing the association of YAP/TAZ with the TEAD family of transcription factors and regulation of gene expression. Ischemia, ischemia/reperfusion (I/R), and pressure overload have been shown to activate MST1 in the heart.
Paper: A growing role for the Hippo signaling pathway in the heart. Yu Zhang, et al. J Mol Med (Berl). ;95(5):465-472. PMC5404975, F1
Pathway figure: Overview of the core components of canonical Hippo signaling
